rhein
Rattus norvegicus, Comparative Toxicogenomics Database, MeSH C020491

Interactions in context:
- rhein inhibits the reaction [Carbon Tetrachloride results in increased expression of ACTA2 protein] (PMID 12546737)
- rhein inhibits the reaction [ITGA4 protein results in increased expression of KDR protein] (PMID 36731809)
- rhein inhibits the reaction [ITGA4 protein results in increased expression of TEK protein] (PMID 36731809)
- rhein inhibits the reaction [ITGA4 protein results in increased expression of VEGFA protein] (PMID 36731809)
- rhein inhibits the reaction [MDK protein results in increased phosphorylation of RELA protein] (PMID 36731809)
- rhein inhibits the reaction [Carbon Tetrachloride results in increased expression of TGFB1 protein] (PMID 12546737)
